SynGO synapse annotation of Rab11b
Organism: Rattus norvegicus
Type: Gene Ontology causal activity model
Rationale: Fig 1: Overexpression of Rab11b inhibits high K+ induced release of human growth hormone (hGH) from dense core vesicles in PC12 cells. Fig 3: Inhibition of hGH release in PC12 cells is independent of GTP/GDP binding and prenylation status of Rab11b.. Experimental description: Source of Rab11B cDNA is unclear. Species derived from Results: Therefore, we prepared synaptosomes (P2) from rat brain, isolated crude synaptic vesicles (LP2) by differential centrifugation from these synaptosomes, and further purified the vesicles by controlled pore-glass chromatography. The chromatography produced two major fractions: peak 1, which contains myelin and other small membrane fragments, and peak 2, which contains pure synaptic vesicles (Nagy et al., 1976). Antibodies: Glutathione S-transferase (GST)-fused recombinant Rab11b was expressed in bacteria, purified on a glutathione agarose column, and digested with thrombin to remove GST part. Purified recombinant protein was then used as an antigen to produce polyclonal rabbit antibodies against Rab11b (T3746). Antibodies were immunopurified from the serum using standard procedures. Monoclonal antibody against Rab11 was from Transduction Laboratories (San Diego, CA).

Annotated activities:
1. activity of Rab11b [cell-based assay, over expression analysis: PMID 14627637]
   part of: regulation of presynaptic dense core granule exocytosis [PMID 14627637]

Gene products: Rab11b